Curated chemical-gene interactions, Comparative Toxicogenomics Database
Organism: Rattus norvegicus

The compound affects the expression of mRNA:
- Abcc3, Akr7a3, Aldh1a1, Aldh1b1, Alms1, Atad1, Bspry, Cdkn1a, Chchd6, Cryl1, Cyp1a1, Cyp1a2, Dusp13b, Entpd5, Evl, Glul, Gpr68, Gstm1, Gstp1, Hsd17b2, Hsp90aa1, Hsp90ab1, Hspb1, Mt1a, Nectin1, Nedd9, Nqo1, Nr1d1, Oat, Panx2, Pir, Ropn1, Serpina6, Sgk2, Slc35b4, Sord, Styxl1, Sult1a1, Tnr, Trib1, Trim2, Tubb2b, Tubb6, Tymp, Ugt1a2, UGT1A6, Wfdc3, Zap70, Zcwpw1, Zdhhc6 (PMID 21346803)

Compound: 2-amino-4,6-dinitrotoluene (MeSH C035208)
